Organism: Homo sapiens
Source: CollecTRI
Content: signed transcription factor to target gene interactions collected from curated and text-mined resources

Activated targets (6):
- BCL2 (BCL2 apoptosis regulator): SIGNOR; PMID 27856324
- MEIS1 (Meis homeobox 1): SIGNOR; PMID 20854876
- STAT1 (signal transducer and activator of transcription 1): GOA; PMID 22002246
- IRF1 (interferon regulatory factor 1): GOA; PMID 22002246
- HOXA9 (homeobox A9): SIGNOR; PMID 20854876
- MCL1 (MCL1 apoptosis regulator, BCL2 family member): SIGNOR; PMID 27856324

Repressed targets (2):
- MYCBP2 (MYC binding protein 2): SIGNOR; PMID 32814769
- HECTD4 (HECT domain E3 ubiquitin protein ligase 4): SIGNOR; PMID 32814769

Transcription factor: DOT1L (DOT1 like histone lysine methyltransferase)
